Caption: Major molecular pathways mediating cholangiocyte proliferation. Regulation of cholangiocyte proliferation occurs through 1) G protein-coupled receptors (GPCR)-induced cAMP production and downstream PKA and/or exchange proteins activated directly by cyclic AMP (EPAC) activation; 2) GPCR activation of Ca2+, or PKC pathway, or inhibition by inositol 1,4,5-trisphosphate (IP3) pathway; and 3) tyrosine kinase activation and JAK/STAT or phosphoinositide 3-kinase (PI3K)/AKT pathway. Induction of these pathways can activate transcription factors for genes involved in proliferation and the synthesis of growth factors that participate in an autocrine loop. AC, adenylyl cyclase; LKB1, liver kinase B1.
Paper: Autocrine regulation of biliary pathology by activated cholangiocytes. Kendal Jensen, et al. Am J Physiol Gastrointest Liver Physiol. 2012 Mar 1;302(5):G473-G483. PMC3774492, Fig. 1
Pathway figure: Major molecular pathways mediating cholangiocyte proliferation
